# plasma membrane (part 1 of 2)
Organism: Homo sapiens
Source: UniProt_location, locational category of intercellular communication

Members (3859):
- , 113, AAK1, AAMP, ABCA1, ABCA5, ABCA7, ABCA8, ABCB1, ABCB11, ABCB4, ABCB5, ABCB6, ABCC1, ABCC10, ABCC11, ABCC2, ABCC3, ABCC4, ABCC5, ABCC6, ABCC8, ABCG1, ABCG2, ABCG4, ABCG5, ABCG8, ABHD17A, ABHD17B, ABHD2, ACAP2, ACE, ACE2, ACHE, ACKR2, ACKR3, ACKR4, ACP3, ACSBG1, ACSL4, ACSL5, ACTN1, ACVR1B, ACVR2A, ACVR2B, ACVRL1, ACY3, ADA, ADAM10, ADAM12
- ADAM17, ADAM22, ADAM23, ADAM28, ADAM9, ADAP2, ADCY1, ADCY10, ADCY2, ADCY3, ADCY4, ADCY5, ADCY6, ADCY8, ADCY9, ADCYAP1R1, ADD1, ADD2, ADD3, ADGRA2, ADGRB1, ADGRB2, ADGRB3, ADGRD1, ADGRE1, ADGRE2, ADGRE3, ADGRE4P, ADGRE5, ADGRF1, ADGRF5, ADGRG1, ADGRG2, ADGRG3, ADGRG5, ADGRG6, ADGRL1, ADGRL3, ADGRL4, ADGRV1, ADI1, ADIPOR1, ADIPOR2, ADORA1, ADORA2A, ADORA2B, ADORA3, ADRA1A, ADRA1B, ADRA1D
- ADRA2A, ADRA2B, ADRA2C, ADRB1, ADRB2, ADRB3, ADTRP, AGER, AGTR1, AGTR2, AHCYL1, AIFM2, AIG1, AJAP1, AJM1, AJUBA, AKAP7, AKR1A1, AKT1, AKT2, AKTIP, ALCAM, ALDH3B1, ALK, ALKAL1, ALKAL2, ALOX15, ALPG, ALPI, ALPK2, ALPL, ALPP, AMBP, AMER1, AMER2, AMER3, AMIGO1, AMIGO2, AMN, ANK2, ANK3, ANKH, ANKRD13A, ANKRD13B, ANKRD13D, ANKRD24, ANKRD27, ANO1, ANO10, ANO2
- ANO3, ANO4, ANO5, ANO6, ANO7, ANO8, ANO9, ANOS1, ANPEP, ANTXR1, ANTXR2, ANXA1, ANXA13, AOC1, AOC2, AOC3, AP2A1, AP2A2, AP2B1, AP2M1, AP2S1, APBB1, APBB1IP, APC, APCDD1, APLNR, APLP1, APLP2, APOBR, APOLD1, APP, APPL2, AQP1, AQP10, AQP11, AQP2, AQP3, AQP4, AQP5, AQP7, AQP8, AQP9, ARAP1, ARAP3, ARF6, ARHGAP10, ARHGAP35, ARHGAP5, ARHGEF18, ARHGEF25
- ARHGEF28, ARHGEF39, ARL13B, ARL4A, ARL4C, ARL4D, ARL6IP5, ARRB1, ARRB2, ARRDC1, ARRDC3, ARRDC4, ART3, ART4, ASAH2, ASAP2, ASIC1, ASIC2, ASIC3, ASIC4, ASIC5, ASTL, ASTN1, ATF4, ATP10A, ATP10D, ATP11A, ATP11C, ATP12A, ATP1A1, ATP1A2, ATP1A3, ATP1A4, ATP1B1, ATP1B2, ATP1B3, ATP2B1, ATP2B2, ATP2B3, ATP2B4, ATP2C2, ATP4A, ATP4B, ATP5F1A, ATP6V0A2, ATP6V0A4, ATP6V1B1, ATP6V1B2, ATP6V1E1, ATP6V1G1
- ATP7A, ATP8A1, ATP8A2, ATP8B1, ATP8B2, ATP8B4, ATP9A, ATRAID, ATRN, AURKA, AVPR1A, AVPR1B, AVPR2, AXIN1, AXL, B4GALT1, BACE1, BACE2, BAIAP2L2, BAIAP3, BARGIN, BASP1, BCAM, BDKRB1, BDKRB2, BEST1, BEST2, BEST3, BEST4, BFSP1, BFSP2, BIN1, BLK, BLNK, BLTP1, BLTP2, BMPR1A, BMPR1B, BMPR2, BOC, BRAF, BRS3, BSND, BST1, BST2, BTC, BTK, BTLA, BTN3A1, BTN3A2
- BTN3A3, C11orf24, C1QBP, C1orf210, C2CD2L, C2CD5, C2orf88, C3AR1, C5AR1, C5AR2, CA12, CA2, CA4, CA9, CABP1, CABP2, CABP7, CACFD1, CACNA1A, CACNA1C, CACNA1G, CACNA1H, CACNA1S, CACNA2D1, CACNB1, CACNB2, CACNG1, CACNG4, CACNG6, CACNG7, CACNG8, CADM1, CADM2, CADM3, CALCR, CALCRL, CALHM1, CALHM2, CALHM3, CALHM4, CALHM6, CALN1, CALY, CAMK1G, CAMK2D, CAMKV, CANT1, CAP1, CAP2, CAPN1
- CAPN2, CAPNS1, CAPNS2, CARMIL1, CARMIL2, CARMIL3, CASK, CASP1, CASR, CATIP, CAV1, CAV2, CAV3, CAVIN1, CAVIN4, CBARP, CBL, CCDC198, CCDC25, CCDC78, CCDC88A, CCKAR, CCKBR, CCNY, CCNYL1, CCR1, CCR10, CCR2, CCR3, CCR4, CCR5, CCR6, CCR7, CCR8, CCR9, CCRL2, CD109, CD14, CD151, CD160, CD163, CD163L1, CD164, CD177, CD180, CD19, CD1A, CD1B, CD1C, CD1D
- CD2, CD200, CD200R1, CD209, CD22, CD226, CD24, CD244, CD247, CD27, CD274, CD28, CD300A, CD300C, CD300E, CD300LB, CD300LD, CD300LF, CD300LG, CD320, CD33, CD36, CD37, CD3D, CD3E, CD3G, CD4, CD40, CD40LG, CD44, CD47, CD48, CD5, CD52, CD53, CD55, CD58, CD59, CD6, CD63, CD68, CD69, CD70, CD74, CD79A, CD79B, CD80, CD81, CD82, CD84
- CD86, CD8A, CD8B, CD8B2, CD9, CD93, CD99L2, CDC42, CDC42BPB, CDC42SE1, CDC42SE2, CDCP1, CDH1, CDH10, CDH11, CDH12, CDH13, CDH15, CDH16, CDH17, CDH18, CDH19, CDH2, CDH20, CDH22, CDH23, CDH24, CDH26, CDH3, CDH4, CDH5, CDH6, CDH7, CDH8, CDH9, CDHR1, CDHR2, CDHR3, CDHR5, CDIPT, CDK14, CDK16, CDK5, CDK5R2, CDON, CEACAM1, CEACAM20, CEACAM5, CEACAM6, CEACAM7
- CEACAM8, CELSR1, CELSR2, CELSR3, CEMIP, CEMIP2, CERK, CFAP126, CFAP95, CFC1, CFTR, CGAS, CHIC1, CHIC2, CHL1, CHP1, CHP2, CHRM1, CHRM2, CHRM3, CHRM4, CHRM5, CHRNA1, CHRNA10, CHRNA2, CHRNA3, CHRNA4, CHRNA5, CHRNA7, CHRNA9, CHRNB1, CHRNB2, CHRNB3, CHRNB4, CHRND, CHRNE, CHRNG, CIB1, CIB2, CKAP4, CKB, CLASP2, CLCA1, CLCA2, CLCA4, CLCN1, CLCN2, CLCN3, CLCN5, CLCNKA
- CLCNKB, CLDN1, CLDN10, CLDN11, CLDN12, CLDN14, CLDN15, CLDN16, CLDN17, CLDN18, CLDN19, CLDN2, CLDN20, CLDN22, CLDN23, CLDN24, CLDN25, CLDN3, CLDN34, CLDN4, CLDN5, CLDN6, CLDN7, CLDN8, CLDN9, CLDND1, CLEC10A, CLEC12A, CLEC12B, CLEC2A, CLEC2B, CLEC2D, CLEC4A, CLEC4C, CLEC4D, CLEC4E, CLEC4G, CLEC4M, CLEC5A, CLEC6A, CLEC7A, CLECL1P, CLIC1, CLIC3, CLIC4, CLIC5, CLIC6, CLIP3, CLMP, CLN3
- CLRN1, CLTRN, CMKLR1, CMKLR2, CMTM6, CNGA1, CNGA3, CNGB1, CNGB3, CNKSR3, CNNM1, CNNM2, CNNM3, CNNM4, CNR1, CNR2, CNST, CNTFR, CNTN1, CNTN2, CNTN3, CNTN4, CNTN5, CNTN6, CNTNAP3, COBL, COL13A1, COL23A1, COMT, COPB1, COQ8B, CORIN, CORO1C, CPAMD8, CPD, CPLX3, CPLX4, CPM, CPNE1, CPNE2, CPNE3, CPNE6, CPNE7, CPO, CPS1, CPTP, CR2, CRACR2A, CRB1, CRB2
- CRB3, CRCP, CRHR1, CRHR2, CRIM1, CRIPTO, CRIPTO3, CRK, CRLF2, CRTAM, CSF1, CSF1R, CSF2RA, CSF3R, CSK, CSMD2, CSMD3, CSNK1D, CSPG4, CSPG5, CT83, CTLA4, CTNNA1, CTNNA2, CTNNAL1, CTNNB1, CTNND1, CTSB, CTSG, CTSK, CTSL, CTTN, CUBN, CX3CL1, CX3CR1, CXADR, CXCL16, CXCR1, CXCR2, CXCR3, CXCR4, CXCR5, CXCR6, CYBA, CYBB, CYBRD1, CYLD, CYP2W1, CYSLTR1, CYSLTR2
- CYTH1, CYTH2, CYTH3, CYTH4, DAB2IP, DAG1, DAGLA, DAGLB, DBNL, DCHS1, DCST1, DCSTAMP, DCUN1D3, DDR1, DDR2, DDX3X, DEF6, DENND2B, DENND4C, DES, DGKB, DGKD, DGKH, DGKK, DGKQ, DGKZ, DHH, DIAPH1, DIO1, DIO3, DIP2A, DIRAS1, DIRAS2, DIRAS3, DLG1, DLG2, DLG4, DLG5, DLGAP1, DLGAP2, DLGAP3, DLL1, DLL4, DMD, DMPK, DMTN, DNAJB4, DNAJC5, DNAJC9, DNER
- DNM1, DOC2B, DOCK4, DOCK5, DOCK8, DOK3, DOK7, DPEP1, DPP10, DPP6, DRAM2, DRD1, DRD2, DRD3, DRD4, DRD5, DRP2, DSC1, DSC2, DSC3, DSCAM, DSCAML1, DSG1, DSG2, DSG3, DSG4, DSP, DSTYK, DTNA, DTNB, DUOX1, DUOX2, DUSP15, DVL1, DVL2, DYNAP, DYNC2H1, DYSF, DYTN, ECE1, ECRG4, ECSCR, EDA, EDNRA, EDNRB, EEF1A1, EFNA1, EFNA2, EFNA3, EFNA4
- EFNA5, EFNB1, EFNB2, EFR3A, EFR3B, EGFR, EHD1, EHD2, EHD3, EHD4, EIF4A1, ELAPOR1, ELAPOR2, ELMO1, EMB, EMCN, EMP2, ENG, ENO1, ENO2, ENOX1, ENOX2, ENPEP, ENPP1, ENPP3, ENPP4, ENPP6, ENPP7, ENTPD2, ENTPD3, ENTPD6, ENTPD8, ENTREP1, EPB41L2, EPB41L3, EPB41L5, EPB42, EPCAM, EPHA1, EPHA10, EPHA2, EPHA3, EPHA4, EPHA5, EPHA7, EPHA8, EPHB1, EPHB2, EPHB3, EPHB4
- EPN1, EPOR, EPPK1, EPS15, EPS15L1, ERAS, ERBB2, ERBB3, ERBB4, ERBIN, EREG, ERMAP, ERRFI1, ERVFC1, ERVFRD-1, ERVK-10, ERVK-18, ERVK-19, ERVK-21, ERVK-24, ERVK-25, ERVK-5, ERVK-6, ERVK-7, ERVK-8, ERVK-9, ERVK13-1, ERVMER34-1, ERVPABLB-1, ERVS71-1, ERVW-1, ESAM, ESR1, ESYT1, ESYT2, ESYT3, EVC, EVC2, EWSR1, EXOC1, EXOC7, EXTL3, EZR, F11R, F2R, F2RL1, F2RL2, F2RL3, FAIM2, FAM120A
- FAM168B, FAM171A1, FAM174B, FAM83F, FAP, FARP1, FAS, FASLG, FAT1, FAT2, FBXW7-AS1, FCAMR, FCER1A, FCER1G, FCER2, FCGR1A, FCGR1BP, FCGR2A, FCGR2B, FCGR2C, FCGR3A, FCGR3B, FCGRT, FCHSD2, FCMR, FCN1, FCRL1, FCRL2, FCRL3, FCRL4, FCRL5, FCRL6, FER, FER1L5, FES, FEZ1, FFAR1, FFAR2, FFAR3, FFAR4, FGF13, FGFBP1, FGFR1, FGFR2, FGFR3, FGFR4, FGR, FIMP, FKRP, FLOT1
- FLOT2, FLRT1, FLRT2, FLRT3, FLT1, FLT3LG, FLT4, FLVCR1, FLVCR2, FMN1, FMN2, FMNL1, FMNL3, FMR1, FNBP1, FNBP1L, FNDC5, FOLH1, FOLR1, FOLR2, FPR1, FPR2, FPR3, FRAS1, FREM2, FRMD6, FRMD8, FRMPD1, FRMPD2, FRRS1L, FSHR, FURIN, FXYD1, FXYD3, FXYD4, FXYD5, FXYD6, FXYD7, FYN, FZD1, FZD10, FZD2, FZD3, FZD4, FZD5, FZD6, FZD7, FZD8, FZD9, GAB2
- GABBR1, GABBR2, GABRA1, GABRA2, GABRA3, GABRA4, GABRA5, GABRA6, GABRB1, GABRB2, GABRB3, GABRD, GABRE, GABRG1, GABRG2, GABRG3, GABRP, GABRQ, GABRR1, GABRR2, GABRR3, GALR1, GALR2, GALR3, GAP43, GAPT, GAS1, GAS2L2, GBP1, GCGR, GCSAM, GDE1, GDF5, GDPD2, GEM, GFRA1, GFRA2, GFRA3, GFRA4, GFRAL, GGT1, GHR, GHRHR, GHSR, GIPR, GJA1, GJA10, GJA3, GJA4, GJA5
- GJA8, GJA9, GJB1, GJB2, GJB3, GJB4, GJB5, GJB6, GJB7, GJC1, GJC2, GJC3, GJD2, GJD3, GJD4, GJE1, GLDN, GLIPR1L1, GLP1R, GLP2R, GLRA1, GLRA2, GLRA3, GLRB, GLUL, GML, GNA11, GNA12, GNA13, GNAI1, GNAI2, GNAI3, GNAL, GNAO1, GNAQ, GNAS, GNB2, GNG10, GNG11, GNG12, GNG13, GNG14, GNG2, GNG3, GNG4, GNG5, GNG5B, GNG7, GNG8, GNGT1
- GNGT2, GNRHR, GNRHR2, GOLGA7B, GOLPH3, GOT2, GP2, GP6, GPBAR1, GPC1, GPC2, GPC3, GPC4, GPC5, GPC6, GPER1, GPHN, GPIHBP1, GPM6A, GPM6B, GPNMB, GPR101, GPR107, GPR119, GPR12, GPR132, GPR135, GPR139, GPR141, GPR142, GPR143, GPR146, GPR148, GPR149, GPR15, GPR150, GPR151, GPR152, GPR153, GPR156, GPR158, GPR160, GPR161, GPR162, GPR17, GPR171, GPR173, GPR174, GPR176, GPR179
- GPR18, GPR182, GPR183, GPR19, GPR20, GPR21, GPR22, GPR25, GPR26, GPR27, GPR3, GPR31, GPR32, GPR32P1, GPR33, GPR34, GPR35, GPR37, GPR37L1, GPR39, GPR4, GPR42, GPR45, GPR50, GPR52, GPR55, GPR6, GPR61, GPR62, GPR63, GPR65, GPR68, GPR75, GPR78, GPR82, GPR83, GPR84, GPR85, GPR87, GPR88, GPRC5A, GPRC5B, GPRC5C, GPRC5D, GPRC6A, GPRIN1, GPSM1, GPSM2, GRAMD1A, GRAMD1B
- GRAMD1C, GRAMD2A, GRB7, GRIA1, GRIA2, GRIA3, GRIA4, GRIK1, GRIK2, GRIK3, GRIK4, GRIK5, GRIN1, GRIN2A, GRIN2B, GRIN2C, GRIN2D, GRIN3A, GRIN3B, GRK2, GRK5, GRM1, GRM2, GRM3, GRM4, GRM5, GRM6, GRM7, GRM8, GRPR, GSG1L, GSK3B, GUCA1B, GUCY2C, GYPA, GYPB, GYPC, HAS2, HAS3, HAVCR1, HAVCR2, HAX1, HCAR1, HCAR2, HCAR3, HCN1, HCN2, HCN3, HCN4, HCRTR1
- HCRTR2, HEG1, HEPACAM, HEPH, HERVK, HFE, HHIP, HJV, HLA-A, HLA-B, HLA-C, HLA-DPA1, HLA-DPB1, HLA-DQA1, HLA-DQA2, HLA-DQB1, HLA-DQB2, HLA-DRA, HLA-DRB1, HLA-DRB3, HLA-DRB4, HLA-DRB5, HLA-E, HLA-F, HLA-G, HLA-H, HM13, HMGB1, HOMER2, HPN, HRAS, HRH1, HRH2, HRH3, HRH4, HSP90AA1, HSP90AB1, HSPA8, HTR1A, HTR1B, HTR1D, HTR1E, HTR1F, HTR2A, HTR2B, HTR2C, HTR3A, HTR3B, HTR3C, HTR3D
- HTR3E, HTR4, HTR5A, HTR6, HTR7, HTRA1, HVCN1, HYAL2, HYAL3, HYCC1, HYCC2, ICAM4, ICOS, ICOSLG, IDE, IFITM1, IFITM10, IFITM2, IFITM3, IFITM5, IFNAR1, IFNAR2, IFNGR1, IFNGR2, IGDCC4, IGF1R, IGFLR1, IGHA1, IGHA2, IGHD, IGHD1-1, IGHE, IGHG1, IGHG2, IGHG3, IGHG4, IGHJ1, IGHV1-18, IGHV1-2, IGHV1-24, IGHV1-3, IGHV1-38-4, IGHV1-45, IGHV1-46, IGHV1-58, IGHV1-69, IGHV1-69-2, IGHV1-69D, IGHV1-8, IGHV2-26
- IGHV2-5, IGHV2-70, IGHV2-70D, IGHV3-11, IGHV3-13, IGHV3-15, IGHV3-16, IGHV3-20, IGHV3-21, IGHV3-23, IGHV3-30, IGHV3-30-3, IGHV3-30-5, IGHV3-33, IGHV3-35, IGHV3-38, IGHV3-38-3, IGHV3-43, IGHV3-43D, IGHV3-48, IGHV3-49, IGHV3-53, IGHV3-64, IGHV3-64D, IGHV3-66, IGHV3-7, IGHV3-72, IGHV3-73, IGHV3-74, IGHV3-9, IGHV4-28, IGHV4-30-2, IGHV4-30-4, IGHV4-31, IGHV4-34, IGHV4-38-2, IGHV4-39, IGHV4-4, IGHV4-59, IGHV4-61, IGHV5-10-1, IGHV5-51, IGHV6-1, IGHV7-4-1, IGHV7-81, IGHV8-51-1, IGKC, IGKJ1, IGKV1-12, IGKV1-13
- IGKV1-16, IGKV1-17, IGKV1-27, IGKV1-33, IGKV1-37, IGKV1-39, IGKV1-5, IGKV1-6, IGKV1-8, IGKV1-9, IGKV1D-12, IGKV1D-13, IGKV1D-16, IGKV1D-17, IGKV1D-33, IGKV1D-37, IGKV1D-39, IGKV1D-42, IGKV1D-43, IGKV1D-8, IGKV2-24, IGKV2-28, IGKV2-29, IGKV2-30, IGKV2-40, IGKV2D-24, IGKV2D-26, IGKV2D-28, IGKV2D-29, IGKV2D-30, IGKV2D-40, IGKV3-11, IGKV3-15, IGKV3-20, IGKV3-7, IGKV3D-11, IGKV3D-15, IGKV3D-20, IGKV3D-7, IGKV4-1, IGKV5-2, IGKV6-21, IGKV6D-21, IGKV6D-41, IGLC1, IGLC2, IGLC3, IGLC6, IGLC7, IGLJ1
- IGLV1-36, IGLV1-40, IGLV1-44, IGLV1-47, IGLV1-50, IGLV1-51, IGLV10-54, IGLV11-55, IGLV2-11, IGLV2-14, IGLV2-18, IGLV2-23, IGLV2-33, IGLV2-8, IGLV3-1, IGLV3-10, IGLV3-12, IGLV3-16, IGLV3-19, IGLV3-21, IGLV3-22, IGLV3-25, IGLV3-27, IGLV3-32, IGLV3-9, IGLV4-3, IGLV4-60, IGLV4-69, IGLV5-37, IGLV5-39, IGLV5-45, IGLV5-48, IGLV5-52, IGLV6-57, IGLV7-43, IGLV7-46, IGLV8-61, IGLV9-49, IGSF11, IGSF23, IGSF5, IGSF8, IGSF9, IHH, IL10RA, IL13RA2, IL17RA, IL17RB, IL17RC, IL17RD
- IL17RE, IL18RAP, IL1R1, IL1R2, IL1RAP, IL1RAPL1, IL1RL1, IL22RA1, IL23R, IL2RB, IL2RG, IL31RA, IL3RA, IL4R, IL6R, IL6ST, IL7R, IL9R, ILDR1, ILK, INPP4A, INPP5A, INPP5D, INPP5E, INPPL1, INSR, IPCEF1, IQGAP1, IRGM, IRS4, ISLR2, ITCH, ITGA3, ITGA5, ITGA6, ITGA8, ITGAL, ITGAM, ITGAV, ITGB1, ITGB1BP1, ITGB2, ITGB3, ITGB4, ITGB5, ITGB6, ITGB7, ITGB8, ITLN1, ITM2C
- ITPRIP, ITPRIPL1, ITSN1, IYD, IZUMO1, IZUMO1R, IZUMO3, JAG1, JAM2, JAM3, JAML, JOSD1, JPH1, JPH2, JPH3, JPH4, JUP, KARS1, KCNA1, KCNA2, KCNA3, KCNA4, KCNA5, KCNA6, KCNAB1, KCNAB2, KCNB1, KCNB2, KCNC1, KCNC2, KCNC3, KCND1, KCND2, KCND3, KCNE1, KCNE2, KCNE3, KCNF1, KCNG1, KCNG2, KCNG3, KCNG4, KCNH1, KCNH2, KCNH3, KCNH6, KCNH7, KCNIP1, KCNIP2, KCNIP3
- KCNIP4, KCNJ1, KCNJ10, KCNJ12, KCNJ13, KCNJ15, KCNJ16, KCNJ18, KCNJ2, KCNJ4, KCNK1, KCNK10, KCNK12, KCNK13, KCNK16, KCNK17, KCNK18, KCNK2, KCNK3, KCNK4, KCNK9, KCNMA1, KCNN3, KCNN4, KCNQ1, KCNQ2, KCNQ3, KCNQ4, KCNQ5, KCNS1, KCNS2, KCNS3, KCNT1, KCNT2, KCNU1, KCNV1, KCNV2, KCTD3, KCTD7, KDR, KEL, KIAA0319, KIAA0319L, KIR2DL1, KIR2DL2, KIR2DL3, KIR2DL4, KIR2DL5A, KIR2DL5B, KIR2DS1
- KIR2DS2, KIR2DS3, KIR2DS4, KIR2DS5, KIR3DL1, KIR3DL2, KIR3DL3, KIR3DS1, KIRREL1, KIRREL2, KIRREL3, KISS1R, KIT, KITLG, KL, KLB, KLRC1, KLRC2, KLRD1, KLRF2, KLRG1, KLRK1, KRAS, KREMEN1, KRIT1, KRT1, KSR1, L1CAM, LAG3, LAIR1, LAMP1, LAMP2, LAMP5, LANCL1, LANCL2, LAPTM4B, LAT, LAT2, LAX1, LCK, LCT, LDLR, LDLRAD3, LEPR, LGR4, LGR5, LGR6, LHCGR, LHFPL5, LIFR
- LILRA2, LILRA4, LILRA5, LILRB1, LILRB2, LILRB3, LILRB4, LIMA1, LIME1, LIMS1, LIMS2, LIN7A, LIN7B, LIN7C, LINGO1, LIPE, LIPH, LIPI, LITAF, LMBR1L, LMBRD1, LMBRD2, LNPEP, LPAR1, LPAR2, LPAR3, LPAR4, LPAR5, LPAR6, LPCAT1, LPCAT2, LPL, LPP, LPXN, LRBA, LRCH4, LRFN3, LRIG1, LRIG2, LRIG3, LRP1, LRP2, LRP4, LRP6, LRP8, LRRC15, LRRC26, LRRC32, LRRC38, LRRC52
- LRRC55, LRRC8A, LRRC8B, LRRC8C, LRRC8D, LRRC8E, LRRK1, LRRTM1, LRRTM2, LRRTM3, LRRTM4, LSAMP, LSP1, LSR, LTB4R, LTB4R2, LTK, LY6D, LY6E, LY6G6C, LY6G6D, LY6G6F, LY6H, LY6K, LY6L, LY6S, LY9, LYN, LYNX1, LYPD1, LYPD2, LYPD3, LYPD4, LYPD5, LYPD6, LYPD6B, LYPD8, LYPLA1, LYSMD3, LYVE1, LZTS1, MACF1, MADD, MAEA, MAG, MAGED1, MAGEE1, MAGI1, MAGI2, MAGI3
- MAGT1, MAL, MAL2, MAP3K12, MAP3K7, MAP4K2, MAP7, MAPKAP1, MAPT, MARCHF1, MARCHF2, MARCKS, MARCKSL1, MARCO, MARK1, MARK2, MARK3, MARVELD1, MARVELD2, MAS1, MAS1L, MAST1, MAST2, MBLAC2, MC1R, MC2R, MC3R, MC4R, MC5R, MCC, MCF2L, MCHR1, MCHR2, MCOLN1, MCOLN2, MCOLN3, MDGA1, MDGA2, MEGF10, MEGF11, MELK, MELTF, MEP1B, MERTK, MFAP3, MFAP3L, MFRP, MFSD10, MFSD13A, MFSD2A
- MFSD2B, MFSD4B, MFSD5, MGAM, MIB1, MICA, MICALL2, MICB, MIEN1, MILR1, MINAR1, MINPP1, MIP, MLC1, MLIP, MLKL, MLNR, MME, MMP14, MMP16, MMP17, MMP24, MMP25, MOG, MOSMO, MPDZ, MPIG6B, MPL, MPP1, MPP3, MPP7, MPZ, MR1, MRAP, MRAP2, MRAS, MRC1, MREG, MRGPRD, MRGPRE, MRGPRF, MRGPRG, MRGPRX1, MRGPRX2, MRGPRX3, MRGPRX4, MS4A1, MSLN, MSN, MTCL1
- MTM1, MTMR1, MTNR1A, MTNR1B, MTOR, MTUS1, MUC1, MUC13, MUC15, MUC16, MUC17, MUC20, MUC21, MUC4, MUCL3, MXRA8, MYH9, MYLIP, MYMK, MYMX, MYO1G, MYOF, MYOT, MYZAP, NAALAD2, NAALADL1, NAE1, NALCN, NALF1, NAPA, NCAM1, NCAM2, NCEH1, NCKAP1, NCKAP1L, NCMAP, NCR1, NCR2, NCR3, NCR3LG1, NCS1, NDRG1, NECAB2, NECAP1, NECAP2, NECTIN1, NECTIN2, NECTIN3, NECTIN4, NEDD4
- NEDD9, NEGR1, NEO1, NETO1, NEU1, NEU3, NEU4, NEURL1, NF1, NFAM1, NFASC, NGFR, NHERF1, NHERF2, NHERF4, NHS, NINJ1, NINJ2, NIPA1, NIPA2, NIPAL4, NISCH, NKAIN1, NKAIN2, NKAIN3, NKAIN4, NKD1, NKD2, NKG7, NKTR, NLGN1, NLGN2, NLGN3, NLGN4X, NLGN4Y, NLRP10, NLRP6, NMBR, NMUR1, NMUR2, NOD1, NOD2, NOS1, NOS3, NOSTRIN, NOTCH1, NOTCH2, NOTCH3, NOTCH4, NOX1